A mathematical model (Homo sapiens)

Compartments: compartment_1 (size 1)

Species
- APC: initial 1e-08; UniProt P04070 PROC
- HC: initial 0
- HC3: initial 0
- HC36: initial 0
- HC5: initial 0
- HC53: initial 0
- HC536: initial 0
- HC56: initial 0
- LC: initial 0
- LC_APC: initial 0; UniProt P04070 PROC
- Va: initial 2e-07; UniProt P12259 F5
- Va3: initial 0
- Va36: initial 0
- Va36_APC: initial 0; UniProt P04070 PROC
- Va3_APC: initial 0; UniProt P04070 PROC
- Va5: initial 0
- Va53: initial 0
- Va536: initial 0
- Va536_APC: initial 0; UniProt P04070 PROC
- Va53_APC: initial 0; UniProt P04070 PROC
- Va56: initial 0
- Va56_APC: initial 0; UniProt P04070 PROC
- Va5_APC: initial 0; UniProt P04070 PROC
- VaA3: initial 0
- VaA36: initial 0
- VaA53: initial 0
- VaA536: initial 0
- VaLCA1: initial 0
- VaLCA1_APC: initial 0; UniProt P04070 PROC
- Va_APC: initial 0; UniProt P12259 F5; UniProt P04070 PROC

Reactions
1. r1: Va + APC <=> Va_APC
   rate = compartment_1 * (k1 * Va * APC - k2 * Va_APC)
2. r10: Va56_APC => Va536_APC
   rate = compartment_1 * k3 * Va56_APC
3. r11: Va5_APC => Va53_APC
   rate = compartment_1 * k3 * Va5_APC
4. r12: Va53_APC => Va536_APC
   rate = compartment_1 * k6 * Va53_APC
5. r13: Va_APC => Va3_APC
   rate = compartment_1 * k3 * Va_APC
6. r14: Va3_APC => Va36_APC
   rate = compartment_1 * k6 * Va3_APC
7. r15: Va36_APC => Va536_APC
   rate = compartment_1 * k5 * Va36_APC
8. r16: Va3_APC => Va53_APC
   rate = compartment_1 * k5 * Va3_APC
9. r17: Va <=> HC + LC
   rate = compartment_1 * (k9 * Va - k10 * HC * LC)
10. r18: Va5 <=> HC5 + LC
   rate = compartment_1 * (k9 * Va5 - k10 * HC5 * LC)
11. r19: Va3 <=> HC3 + LC
   rate = compartment_1 * (k9 * Va3 - k10 * HC3 * LC)
12. r2: Va3 + APC <=> Va3_APC
   rate = compartment_1 * (k1 * Va3 * APC - k2 * Va3_APC)
13. r20: Va56 <=> HC56 + LC
   rate = compartment_1 * (k9 * Va56 - k10 * HC56 * LC)
14. r21: Va53 <=> HC53 + LC
   rate = compartment_1 * (k9 * Va53 - k10 * HC53 * LC)
15. r22: Va36 <=> HC36 + LC
   rate = compartment_1 * (k9 * Va36 - k10 * HC36 * LC)
16. r23: Va536 <=> HC536 + LC
   rate = compartment_1 * (k9 * Va536 - k10 * HC536 * LC)
17. r24: LC + APC <=> LC_APC
   rate = compartment_1 * (k1 * LC * APC - k2 * LC_APC)
18. r25: Va3 <=> VaA3 + VaLCA1
   rate = compartment_1 * (k7 * Va3 - k8 * VaA3 * VaLCA1)
19. r26: Va53 <=> VaA53 + VaLCA1
   rate = compartment_1 * (k7 * Va53 - k8 * VaA53 * VaLCA1)
20. r27: Va36 <=> VaA36 + VaLCA1
   rate = compartment_1 * (k7 * Va36 - k8 * VaA36 * VaLCA1)
21. r28: Va536 <=> VaA536 + VaLCA1
   rate = compartment_1 * (k7 * Va536 - k8 * VaA536 * VaLCA1)
22. r29: Va3_APC <=> VaA3 + VaLCA1_APC
   rate = compartment_1 * (k7 * Va3_APC - k8 * VaA3 * VaLCA1_APC)
23. r3: Va5 + APC <=> Va5_APC
   rate = compartment_1 * (k1 * Va5 * APC - k2 * Va5_APC)
24. r30: Va53_APC <=> VaA53 + VaLCA1_APC
   rate = compartment_1 * (k7 * Va53_APC - k8 * VaA53 * VaLCA1_APC)
25. r31: Va36_APC <=> VaA36 + VaLCA1_APC
   rate = compartment_1 * (k7 * Va36_APC - k8 * VaA36 * VaLCA1_APC)
26. r32: Va536_APC <=> VaA536 + VaLCA1_APC
   rate = compartment_1 * (k7 * Va536_APC - k7 * VaA536 * VaLCA1_APC)
27. r33: VaLCA1 + APC <=> VaLCA1_APC
   rate = compartment_1 * (k1 * VaLCA1 * APC - k2 * VaLCA1_APC)
28. r4: Va53 + APC <=> Va53_APC
   rate = compartment_1 * (k1 * Va53 * APC - k2 * Va53_APC)
29. r5: Va56 + APC <=> Va56_APC
   rate = compartment_1 * (k1 * Va56 * APC - k2 * Va56_APC)
30. r6: Va36 + APC <=> Va36_APC
   rate = compartment_1 * (k1 * Va36 * APC - k2 * Va36_APC)
31. r7: Va536 + APC <=> Va536_APC
   rate = compartment_1 * (k1 * Va536 * APC - k2 * Va536_APC)
32. r8: Va_APC => Va5_APC
   rate = compartment_1 * k5 * Va_APC
33. r9: Va5_APC => Va56_APC
   rate = compartment_1 * k6 * Va5_APC

Parameters
k1 = 1e+08; k10 = 2630; k2 = 0.7; k3 = 0.064; k5 = 1; k6 = 0.00052; k7 = 0.028; k8 = 2570; k9 = 1.72e-05

This is hockin2 (SBML model, repository ICB-DCM/solverstudy).

Organism: Homo sapiens